conotoxin alpha-RgIA, Conus regius
Homo sapiens, Comparative Toxicogenomics Database, MeSH C510079

Interactions in context:
- conotoxin alpha-RgIA, Conus regius analog results in decreased activity of [CHRNA9 protein binds to CHRNA10 protein] (PMID 21888386)
- conotoxin alpha-RgIA, Conus regius results in decreased activity of [CHRNA9 protein binds to CHRNA10 protein] (PMID 21888386)
- conotoxin alpha-RgIA, Conus regius analog inhibits the reaction [NAD inhibits the reaction [3'-O-(4-benzoyl)benzoyladenosine 5'-triphosphate results in increased secretion of IL1B protein]] (PMID 29642561)
- conotoxin alpha-RgIA, Conus regius analog inhibits the reaction [[NAD results in increased secretion of Biological Factors] inhibits the reaction [3'-O-(4-benzoyl)benzoyladenosine 5'-triphosphate results in increased secretion of IL1B protein]] (PMID 29642561)
